MNXR206833: reaction in the MetaNetX namespace

Reaction: NADH (MNXM10) + 3 H(+) (MNXM1) + keto-D-fructose 6-phosphate (MNXM89629) = Alditol 6-phosphate (MNXM1104464) + NAD(+) (MNXM8)
Mass and charge balanced.

The same reaction in each source database:
- VMH SBTPD: Nicotinamide adenine dinucleotide + D-Sorbitol 6-phosphate => h + Nicotinamide adenine dinucleotide - reduced + D-Fructose 6-phosphate
